Acetyl oxygen benzoate engeletin ester promotes KLF4 degradation leading to the attenuation of pulmonary fibrosis via inhibiting TGFB1–smad/p38MAPK–lnc865/lnc556–miR-29b-2-5p–STAT3 signal pathway
Acetyl oxygen benzoate engeletin ester promotes KLF4 degradation leading to the attenuation of pulmonary fibrosis via inhibiting TGFβ1–smad/p38MAPK–lnc865/lnc556–miR-29b-2-5p–STAT3 signal pathway. Ke Shen, et al. Aging (Albany NY). 2021 May 31;13(10):13807-13821. PMC8202900, F7

AOBEE reduced the expression of KLF4 by inhibiting the lnc865/lnc556–miR-29b-2-5p–STAT3 axis via the TGFβ1–smad2/3 and p38MAPK signaling pathways.

Possible Homo sapiens genes, matched automatically to the figure's text: TGFB1, STAT3, SMAD2, KLF4
